cytochrome c biogenesis (system I type)

Organism: Escherichia coli K-12 MG1655
Source: EcoCyc 27.1

Reaction steps:
1. an apo c-type cytochrome [in] => an apo c-type cytochrome [out] (TRANS-RXN-403; location: inner membrane (sensu Gram-negative Bacteria))
   enzyme: apo-c-type cytochrome export, encoded by yidC (b3705) + secE (b3981) + secG (b3175) + secY (b3300) + secD (b0408) + secF (b0409) + yajC (b0407); evidence: experimental, PMID 9219541. Note: Pre-apocytochrome c was shown to accumulate in the membranes of secA and secY mutants [PMID 9219541].
2. a [DsbA protein] carrying a disulfide bond + an apo c-type cytochrome => a [DsbA protein] with reduced L-cysteine residues + Apocytochromes-c-Disulfide (EC 1.8.4.15; RXN-21426)
   enzyme: thiol:disulfide oxidoreductase, encoded by dsbA (b3860); evidence: experimental, PMID 22569094. Note: Apo c-type cytochromes are delivered to the periplasm by the Sec system in their unfolded form [PMID 9219541] where they become targets for DsbA-catalyzed disulfide-bond formation. A disulfide bond will hamper heme attachment. The CcmG and CcmH proteins, together with DsbD, are able to reverse the oxidation event using electrons derived from cytosolic thioredoxin, allowing heme attachment to occur [PMID 22569094].
3. a CcmG protein with reduced cysteine residues + Apocytochromes-c-Disulfide => a CcmG protein with an internal disulfide bridge + an apo c-type cytochrome (EC 1.8.4; RXN-21421)
   enzyme: thiol:disulfide oxidoreductase, encoded by ccmG (b2195); evidence: experimental, PMID 28634234
4. an apo c-type cytochrome + a CcmH protein with an internal disulfide bridge => an apo-[c-type cytochrome]--CcmH disulfide (EC 1.8.4; RXN-21422)
   enzyme: thiol:disulfide oxidoreductase, encoded by ccmH (b2194); evidence: experimental, PMID 28634234
5. ferroheme b [in] + a CcmCDE complex [membrane] + an oxidized electron acceptor [membrane] + H+ [in] => a heme(III)-bound CcmCDE complex [out] + a reduced one electron carrier [membrane] (RXN-21407; location: inner membrane (sensu Gram-negative Bacteria))
   enzyme: heme binding and reduction, encoded by ccmE (b2197) + ccmD (b2198) + ccmC (b2199); evidence: experimental, PMID 27198710
6. ATP + a CcmAB complex + a heme(III)-bound CcmCDE complex => a CcmABCD complex + a heme(III)-bound CcmE protein + ADP + phosphate (RXN-21408)
   enzyme: release of heme-bound CcmE, encoded by ccmA (b2201) + ccmB (b2200); evidence: experimental, PMID 16824107, 17419738
7. an apo-[c-type cytochrome]--CcmH disulfide + a heme(III)-bound CcmE protein => a CcmE-[c-type cytochrome--CcmH disulfide] complex (RXN-21423)
   enzyme: holocytochrome c synthase, encoded by ccmF (b2196); cofactors: heme b; evidence: experimental, PMID 22066495, 24397552
   follows step 4
8. a reduced thioredoxin [in] + a [DsbD protein] carrying a disulfide bond [membrane] => an oxidized thioredoxin [in] + a [DsbD protein] with reduced L-cysteine residues [membrane] (EC 1.8.4.16; RXN-20161; location: inner membrane (sensu Gram-negative Bacteria))
   enzyme: thioredoxin:disulfide oxidoreductase, encoded by trxA (b3781); evidence: experimental, PMID 19258316
9. a [DsbD protein] with reduced L-cysteine residues [membrane] + a CcmG protein with an internal disulfide bridge [out] => a [DsbD protein] carrying a disulfide bond [membrane] + a CcmG protein with reduced cysteine residues [out] (EC 1.8.4.16; RXN-21410; location: inner membrane (sensu Gram-negative Bacteria))
   enzyme: thiol-disulfide exchange, encoded by dsbD (b4136); evidence: experimental, PMID 9003292, 7623667
10. a CcmG protein with reduced cysteine residues + a CcmE-[c-type cytochrome--CcmH disulfide] complex + an electron-transfer-related quinol => a CcmH-CcmG disulfide + a c-type cytochrome + a c-type cytochrome biogenesis protein CcmE + an electron-transfer semiquinone + H+ (RXN-21424)
   enzyme: thiol:disulfide oxidoreductase, encoded by ccmG (b2195); evidence: experimental, PMID 28634234
   follows step 7
11. a CcmH-CcmG disulfide => a CcmG protein with an internal disulfide bridge + a CcmH protein with reduced cysteine residues (RXN-21425)
   enzyme: thiol:disulfide oxidoreductase CcmG, encoded by ccmG (b2195); evidence: experimental, PMID 28634234

Genes (24): yidC, secE, secG, secY, secD, secF, yajC, dsbA, ccmG, ccmH, ccmE, ccmD, ccmC, ccmA, ccmB, ccmF, trxA, dsbD, trxC, torC, nrfA, nrfB, napC, torY

Identifier: PWY-8147
Synonyms: cytochrome c biogenesis
Pathway class: Cytochrome c Biogenesis; Protein Modification
Linked pathways: ferroheme b -> heme b biosynthesis V (aerobic)
References: PMID 19090787, 14534316, 20050916, 12901720, 12048216, 19021509

Summary:
General background

C-type cytochromes (cytC) are electron-transfer proteins that have one or more heme c groups. They are characterized by the covalent attachment of the heme to the polypeptide chain via two (or rarely one) thioether bonds formed between thiol groups of cysteine residues and vinyl groups of a ferroheme b molecule. The two cysteine residues almost always occur in the amino-acid sequence CXXCH [PMID 10647174].

C-type cytochromes possess a wide range of properties and function in a large number of different redox processes. In general, the differences in c-type cytochromes among bacteria are much larger than those among animal species. The use of the term term "c-type cytochromes" was introduced to distinguish this family of diverse proteins from the well-characterized mitochondrial protein, which is often referred to as "cytochrome c".

Bacterial c-type cytochromes function in the electron transport chains of bacteria with many different types of energy metabolism, including phototrophs, methylotrophs, denitrifiers, sulfate reducers and the nitrogen-fixers. 

The biogenesis of c-type cytochromes involves covalent attachment of ferroheme b to two cysteines at a conserved CXXCH sequence in the apocytochrome. The histidine residue acts as an axial ligand to the heme iron. Three unique cytochrome c assembly pathways, known as systems I, II, and III, have been described. This pathway describes system I, which is found in archaea, α-proteobacteria, γ-proteobacteria, some β- and some δ-proteobacteria, Deinococci, plant mitochondria, and in mitochondria from some protozoa (such as Paramecium, Reclinomonas and Tetrahymena) [PMID 19721088].

About This Pathway

System I is the most complex pathway for c-type cytochrome biogenesis. Components of this system were discovered in the late 1980s and early 1990s, mostly in the α-proteobacteria Rhodobacter [PMID 2536664, 1310666, 8384715, 8752349], Paracoccus [PMID 7746152, 9220005, 9043133, 10589712], and Rhizobium [PMID 1850420, 7715601]. However, due to the complexity of the process, some of the transformations are still being studied 30 years later [PMID 28634234].

It is easier to describe system I as two different processes: the first one is the formation and release of a complex of oxidized (Fe3+-containing) heme bound to the CcmE protein, while the second one describes the reduction (potentially by membrane quinols) of the heme and its attachment to the apo-cytochrome protein.

Process 1: This part of the pathway is catalyzed by the CcmABCDE proteins. CcmC is a membrane protein with 6 transmembrane domains and a periplasmic WWD domain, which binds heme. Reduced heme, which is produced in the cytosol by EC 4.98.1.1, crosses the membrane, presumably via CcmC, and binds to the WWD domain, concomitant with binding of CcmE, forming a heme/CcmC/CcmD/CcmE complex. It has been shown that CcmC is sufficient to bring heme to CcmE [PMID 9560218, 10339610]. This is followed by a spontaneous covalent attachment of the 2-vinyl group of the heme molecule to a histidine residue of CcmE [PMID 9712585, 15465823, 15771504, 16373344, 17142277]. The binding process also involves the reduction of the heme's iron to Fe2+. The identity of the reductant is still not known, although it has been suggested that it is the membrane quinol pool [PMID 19629033].

The next step involves the binding of the CcmA and CcmB proteins to the complex, prompting ATP hydrolysis and release the heme-CcmE complex (holoCcmE) [PMID 16824107, 17419738]. CcmA and CcmB are very similar to the ATP-binding and membrane protein of ABC (ATP-binding cassette)-type transporters, respectively, prompting earlier suggestions that they are involved in heme transport. However, it is now accepted that their role is the release of holoCcmE rather than heme transport [PMID 19721088]. During the release the heme axial ligands switch from the histidine residues in CcmC to a tyrosine residue in CcmE, suggesting major conformational movements following CcmAB binding, which is typical for ABC-type transporters.

Process 2: Once liberated from the complex, holoCcmE is free to interact with CcmF - a component of the holocytochrome c synthase complex. The second input for the synthase is the apo-cytochrome. Like protoheme, the apo-cytochrome is synthesized in the cytosol and needs to be exported into the periplasm (the transport is conducted via the Sec Holo-Translocon). Once in the cytoplasm, the polypeptide is exposed to the activity of EC 1.8.4.15, which oxidizes its active thiols forming a disulfide bridge. Thus the roles of holocytochrome c synthase include reducing both the heme molecule (from Fe3+ to Fe2+) and the cysteine residues of the apo-cytochrome, followed by ligation of the two.

The holocytochrome c synthas complex consists of CcmH, which is involved in the reduction of the cysteine residues of the apocytochrome, and CcmF, which is responsible for reduction of the heme molecule and its attachement to one of the reduced cysteines of the apocytochrome,

CcmF contains a WWD domain in its periplasmic region (two conserved histidine residues, His173 and His303, flanking a tryptophan rich region) that binds the heme delivered by holoCcmE [PMID 24397552]. In addition. CcmF contains another heme molecule, a β-heme bound non-covalently via His261 and His491, which reside in the transmembrane region. The β-heme can be reduced by ubiquinol-1 and dimethylquinone, suggesting that its physiological role may be to pass the electrons from the membrane quinol pool to the Fe3+-containing heme of holoCcmE, reducing it to the Fe2+ valency [PMID 19629033, 22066495].

Two thiol:disulfide oxidoreductases, encoded by the ccmG and ccmH genes, have been known for many years to be involved in c-type cytochrome biogenesis. However, specifying the exact reactions ctalyzed by the two enzymes has proved challenging. A study of CcmG in 2001 has found that a mutation in ccmG cannot be compensated by a second mutation in the disulfide-bond-forming proteins DsbA and DsbB, or by chemical reductants. The oxidized form of CcmG accumulated in ccmF and ccmH mutants, suggesting that CcmG functions later than CcmF and CcmH in cytochrome c assembly. The authors proposed three alternative models to explain their observation, with the preferred one including a disulfide formation between CcmG and CcmH [PMID 11256948].

A much later study from 2017 has found that CcmG is best suited to reduce directly and efficiently the disulfide bond of apocytochrome c (CcmH could also carry out this task, but slower than CcmG). In addition, CcmG could rapidly resolve a mixed disulfide between CcmH and apocytochrome c. The authors concluded that the most likely scenario is that CcmG is the enzyme that initially reduces apocytochrome c. One of the reduced cysteine residues then attacks Cys-45 of oxidized CcmH, yielding a CcmH(Cys-45)--(Cys-34) apocytochrome c mixed disulfide (as has been suggested in the 2001 study), leaving Cys-37 of apocytochrome c available to form a thioether bond with the vinyl-4 of heme, which is still attached to CcmE. This mixed disulfide bond is then be resolved by reduced CcmG, initially forming a CcmG-(Cys-75)--(Cys-45)-CcmH mixed disulfide, which is resolved when the second cysteine residue of CcmG attacks Cys-75, yielding an oxidized CcmG, which is reduced back to its active state by DsbD.

According to this model, the second thioether bond between Cys-34 of apocytochrome c and the heme vinyl-2 is formed later, upon resolution of the CcmE-heme-apocytochrome c complex intermediate. By forming only a single heme-thil bond initially, the mechanism ensures stereo-specificity during cytochrome c maturation [PMID 28634234].
